Pathway: 1-deoxy-D-xylulose 5-phosphate biosynthesis
Organism: Acidobacterium capsulatum (strain ATCC 51196 / DSM 11244 / BCRC 80197 / JCM 7670 / NBRC 15755 / NCIMB 13165 / 161)

Class: Metabolic intermediate biosynthesis

Sub-pathway: 1-deoxy-D-xylulose 5-phosphate from D-glyceraldehyde 3-phosphate and pyruvate
Step 1 of 1: 1-deoxy-D-xylulose-5-phosphate synthase, gene dxs (ACP_2818), UniProt C1F3C4, EC 2.2.1.7
  D-glyceraldehyde 3-phosphate + pyruvate + H(+) = 1-deoxy-D-xylulose 5-phosphate + CO2 [RHEA:12605]
  Cofactors: Mg(2+), thiamine diphosphate
  Function: Catalyzes the acyloin condensation reaction between C atoms 2 and 3 of pyruvate and glyceraldehyde 3-phosphate to yield 1-deoxy-D-xylulose-5-phosphate (DXP).
  Evidence for the pathway: by sequence model
